a heme(III)-bound CcmCDE complex (cpd48652) in ModelSEED biochemistry

formula C40H38FeN7O5R2, charge 0; SMILES *[NH2+][C@@H](Cc1cncn1CCc1c(C)c2[n]3c1C=C1C(C)=C(C=C)C4=[N+]1[Fe-]31[n]3c(c(C)c(CCC(=O)[O-])c3=CC3=[N+]1C(=C2)C(C)=C3CCC(=O)[O-])=C4)C(*)=O

MetaCyc CcmCDE-Complex-Heme

Formed in:
- Heme [inside] + H+ [inside] + Acceptor [outside] + a CcmCDE complex [outside] <=> RH [outside] + a heme(III)-bound CcmCDE complex [outside] (rxn59275)
Consumed in:
- ATP + a CcmAB complex + a heme(III)-bound CcmCDE complex <=> ADP + Phosphate + a CcmABCD complex + a heme(III)-bound CcmE protein (rxn58031)